Reaction: 4-oxalcitromalate (MNXM114347) = 4-Carboxy-2-hydroxyhexa-2,4-dienedioate (MNXM1365052) + H2O (WATER)
Not balanced or not checked.
Compounds:
- 4-oxalcitromalate (MNXM114347; biggM:oca)
- 4-Carboxy-2-hydroxyhexa-2,4-dienedioate (MNXM1365052; seedM:cpd02717), C7H3O7, charge -3, SMILES O=C([O-])/C=C(/CC(=O)C(=O)[O-])C(=O)[O-]
- H2O (WATER; mnx:WATER), H2O, charge 0, SMILES [H]O[H]

The same reaction in each source database:
- ModelSEED: H2O + 4-Carboxy-2-hydroxyhexa-2,4-dienedioate = 4-oxalcitromalate

Names: 4-oxalmesaconate hydratase; OMAHY; 2-oxopent-4-enoate hydratase
EC numbers: 4.2.1.80 (2-oxopent-4-enoate hydratase)
Source identifiers: ModelSEED rxn12708
MetaNetX MNXR195529
